MNXR154481: 1-Tetradecanoyl-sn-glycerol-3-phosphate O-acyltransferase (C20:5(5Z,8Z,11Z,14Z,17Z)) (CoA Substrate)

Reaction: 1-tetradecanoyl-2-5,8,11,14,17-eicosapentaenoyl-sn-glycerol-3-phosphate (MNXM1093522) + CoA (MNXM727276) = (5Z,8Z,11Z,14Z,17Z)-eicosapentaenoyl-CoA (MNXM1105681) + 1-tetradecanoyl-sn-glycerol 3-phosphate (MNXM1371573)
Not balanced or not checked.
Compounds:
- 1-tetradecanoyl-2-5,8,11,14,17-eicosapentaenoyl-sn-glycerol-3-phosphate (MNXM1093522; biggM:pa140205n3)
- CoA (MNXM727276; chebi:57287), C21H32N7O16P3S, charge -4, SMILES CC(C)(COP(=O)([O-])OP(=O)([O-])OC[C@H]1O[C@@H](N2C=NC3=C2N=CN=C3N)[C@H](O)[C@@H]1OP(=O)([O-])[O-])[C@@H](O)C(=O)NCCC(=O)NCCS
- (5Z,8Z,11Z,14Z,17Z)-eicosapentaenoyl-CoA (MNXM1105681; chebi:73862), C41H60N7O17P3S, charge -4, SMILES CC/C=C\C/C=C\C/C=C\C/C=C\C/C=C\CCCC(=O)SCCNC(=O)CCNC(=O)[C@H](O)C(C)(C)COP(=O)([O-])OP(=O)([O-])OC[C@H]1O[C@@H](N2C=NC3=C2N=CN=C3N)[C@H](O)[C@@H]1OP(=O)([O-])[O-]
- 1-tetradecanoyl-sn-glycerol 3-phosphate (MNXM1371573; chebi:72683), C17H33O7P, charge -2, SMILES CCCCCCCCCCCCCC(=O)OC[C@@H](O)COP(=O)([O-])[O-]

The same reaction in each source database:
- BiGG AGPATCOA_MYRS_EPA_c (1-Tetradecanoyl-sn-glycerol-3-phosphate O-acyltransferase (C20:5(5Z,8Z,11Z,14Z,17Z)) (CoA Substrate)): Coenzyme A + 1-tetradecanoyl-2-5,8,11,14,17-eicosapentaenoyl-sn-glycerol-3-phosphate = 1-tetradecanoyl-sn-glycerol 3-phosphate + Timnodonyl coenzyme A
